An overview of different signaling pathways activated by high glucose ambience, which leads to an altered expression of various ECM glycoproteins, and of genes relevant to EMT and apoptosis processes
INSIGHTS INTO THE MECHANISMS INVOLVED IN THE EXPRESSION AND REGULATION OF EXTRACELLULAR MATRIX PROTEINS IN DIABETIC NEPHROPATHY. Chun Hu, et al. Curr Med Chem. ;22(24):2858-2870. PMC4863711, F2

An overview of different signaling pathways activated by high glucose ambience, which leads to an altered expression of various ECM glycoproteins, and of genes relevant to EMT and apoptosis processes. WNT/β-CATENIN signaling: Under high-glucose ambience, Wnt proteins are secreted into the extracellular space and bind with LRP. These interactions send a signal to the phosphoprotein Dishevelled (Dsh) in the cytoplasm, while simultaneously inhibit the activity of glycogen synthase kinase 3 (GSK-3β) followed by its falling off from the Axin complex. Increased cytoplasmic β-catenin is translocated into the nucleus, and it serves as a transcriptional co-activator of various transcription factors which stimulate the expression of the target EMT genes. TLRs signaling: It can be activated by the ligand TLR2, and subsequents events are channeled via MyD88-dependent signaling pathway. Whereas, TLR4 activation leads to channeling of events via MyD88-dependent as well as MyD88-independent pathways. Both pathways lead to the activation of nuclear factor Kappa-B (NF-κB), which in turn increases the expression and secretion of pro-fibrotic and pro-inflammatory cytokines with over-expression of ECM proteins like fibronectin. PI3-K/Akt/mTOR signaling: High glucose activates PI3-K/Akt/mTOR signaling with increase of phospho-p70S6 and phospho-eEF2 kinase activities while reducing phospho-eEF2 (factor) expression. In addition, mTOR pathway activation causes over-activation of PP2Ac. In all these three pathways there is an increased expression of ECM glycoproteins and initiation of events related to the process of EMT with consequential apparent thickening of GBMs and expansion of glomerular mesangium.

Automatic matches of the figure's words to Homo sapiens gene names (unchecked): S100A8, TLR2, TLR4, MYD88, MTOR, GSK3B, APC, EEF2, CTNNB1
Automatic matches of the figure's words to Mus musculus gene names (unchecked): Dkk1, S100a8, Tlr2, Tlr4, Myd88, Mtor, Gsk3b, Apc, Eef2, Ctnnb1
